Organism: Rattus norvegicus
Specific function: Binds to DNA at the acute-phase response element of the angiotensinogen gene and related nuclear factor kappa-B binding sites through a zinc-finger motif.
Domains: zf-C2H2 (PF00096)

## Associated metabolites
Angiotensinogen

## Gene Ontology
Biological process: positive regulation of transcription from RNA polymerase II promoter; regulation of transcription from RNA polymerase II promoter
Cellular component: nucleus
Molecular function: metal ion binding; RNA polymerase II core promoter proximal region sequence-specific DNA binding; DNA-binding transcription activator activity, RNA polymerase II-specific; DNA-binding transcription factor activity, RNA polymerase II-specific

## References
PMID 22673903, PMID 7838722, PMID 2017183

Protein: Human immunodeficiency virus type I enhancer-binding protein 2 homolog (gene HIVEP2, UniProt Q00900, HMDBP12596); also called Angiotensinogen gene-inducible enhancer-binding protein 1, DNA-binding protein AGIE-BP1, Myc intron-binding protein 1, MIBP-1